Organism: Prosthecochloris aestuarii (strain DSM 271 / SK 413)

Member: Bifunctional protein FolD, gene folD (Paes_1178), UniProt B4S820, EC 1.5.1.5, 3.5.4.9
  (6R)-5,10-methylene-5,6,7,8-tetrahydrofolate + NADP(+) = (6R)-5,10-methenyltetrahydrofolate + NADPH [RHEA:22812]
  (6R)-5,10-methenyltetrahydrofolate + H2O = (6R)-10-formyltetrahydrofolate + H(+) [RHEA:23700]
  Evidence for the pathway: by sequence model
Member: Serine hydroxymethyltransferase, gene glyA (Paes_0584), UniProt B4S5Y9, EC 2.1.2.1
  (6R)-5,10-methylene-5,6,7,8-tetrahydrofolate + glycine + H2O = (6S)-5,6,7,8-tetrahydrofolate + L-serine [RHEA:15481]
  Cofactors: pyridoxal 5'-phosphate
  Location: Cytoplasm
  Evidence for the pathway: by sequence model

Pathway: tetrahydrofolate interconversion (one-carbon metabolism) in Prosthecochloris aestuarii (strain DSM 271 / SK 413).
